Proposed mechanism by which CCL2 induces PC3 cell survival upon serum  starvation
CCL2 Protects Prostate Cancer PC3 Cells from Autophagic Death via  Phosphatidylinositol 3-Kinase/AKT-dependent Survivin  Up-regulation. Hernan Roca, et al. J Biol Chem. 2008 Sep 5;283(36):25057-25073. PMC2529129, F11

Proposed mechanism by which CCL2 induces PC3 cell survival upon serum starvation. CCL2 activates the PI3K/Akt pathway, which in turn mediates the activation of mTORC1, up-regulation of survivin, and down-regulation of autophagosome formation, thus protecting PC3 cells from autophagic death. Conversely, rapamycin down-regulates survivin and hyperactivates autophagy, resulting in increased cell death.

Possible Homo sapiens genes, matched automatically to the figure's text: AKT1, AKT2, PIK3CB, MTOR, AKT3, PIK3R4, PIK3R3, CCL2, BIRC5, RPTOR, PIK3R5, PIK3CG, PIK3CA, PIK3CD, PIK3R6
